Organism: Homo sapiens
EC: 3.1.1.97
Specific function: Catalyzes the demethylation of diphthine methyl ester to form diphthine, an intermediate diphthamide biosynthesis, a post-translational modification of histidine which occurs in translation elongation factor 2 (EEF2) which can be ADP-ribosylated by diphtheria toxin and by Pseudomonas exotoxin A (Eta).
Domains: WD40 (PF00400)

## Associated metabolites
Exotoxin

## Pathways
peptidyl-diphthamide biosynthesis

## Gene Ontology
Biological process: peptidyl-diphthamide biosynthetic process from peptidyl-histidine
Molecular function: diphthine methylesterase activity

## References
PMID 14702039, PMID 15489334, PMID 15164053, PMID 23186163, PMID 19965467, PMID 23486472, PMID 21750715

Protein: Diphthine methyltransferase (gene DPH7, UniProt Q9BTV6, HMDBP13485); also called Diphthamide biosynthesis protein 7, WD repeat-containing protein 85